Pathway figure: Phosphatidylcholine biosynthesis in A
Paper: Membrane lipids in Agrobacterium tumefaciens: biosynthetic pathways and importance for pathogenesis. Meriyem Aktas, et al. Front Plant Sci. 2014;5:109. PMC3972451, F4

Caption: Phosphatidylcholine biosynthesis in A. tumefaciens. In the PC synthase pathway, the integral membrane protein Pcs condenses CDP-DAG and choline to PC. Choline is taken up via the ChoXWV transporter. In the PmtA pathway, a single peripheral phospholipid N-methyltransferase (PmtA) converts PE via three successive methylations to PC. PmtA is stimulated by the anionic lipid PG and inhibited by PC and SAH. CM, cytoplasmic membrane.
